# SORL1
Type: protein
Organism: Homo sapiens
Identifier: Q92673
Protein name: Sortilin-related receptor

Curated causal relations that act on it:
1. APOE (Apolipoprotein E) up-regulates SORL1 by binding.
  Evidence (PMID 11557679; Homo sapiens, muscle, smooth muscle): Lr11 binds the apolipoprotein e (apoe)-rich lipoproteins, beta-very low density lipoproteins (vldls), with a high affinity similar to that of other members, such as the ldlr and vldl receptor.Incubation For 48 hours with beta-vldl of lr11-overexpressing cells, but not of control cells, promotes the appearance of numerous intracellular lipid droplets.